A KEGG reference pathway (all organisms)

## Interactions and regulation
* Key: -> activation, -| inhibition, => induced expression, =| repressed expression, --- binding, -+- dissociation, ..> indirect effect, -/- lost interaction, ... state change.
* TRPC4 --- INAD
* INAD --- CALM; TRPL
* CALM --- MYO3
* MYO3 --- ACTB_G1
* PLCB --- INAD
* PRKCA --- INAD
* ARR2 --- MYO3
* CAMK2 -| ARR2 (phosphorylation)
* ARR2 -| NINAE
* NINAE -> GNAQ/GNB/GNG13
* GNAQ/GNB/GNG13 -> PLCB
* PLCB -> Diacylglycerol; D-myo-Inositol 1,4,5-trisphosphate
* Diacylglycerol -> PRKCA
* PRKCA -> TRPC4 (phosphorylation)
* D-myo-Inositol 1,4,5-trisphosphate -> ITPR1
* Arachidonate -> TRPC4
* Calcium cation -> PRKCA
* ADRBK -| NINAE (phosphorylation)
* Calcium cation --- CALM
* ARR2 ... ARR2
* Calcium cation ..> TRPC4
* PPEF -> NINAE (dephosphorylation)
* NINAE --- (3R)-11-cis-3-Hydroxyretinal/(3S)-11-cis-3-Hydroxyretinal
* ADRBK -| NINAE
* NINAE --- (3R)-all-trans-3-Hydroxyretinal/(3S)-all-trans-3-Hydroxyretinal

## Orthologs on the map
* beta-adrenergic-receptor kinase (ADRBK, GRK, K00910) [EC 2.7.11.15]: human GRK2, GRK3
* calmodulin (CALM, K02183): human CALML6, CALML5, CALM1, CALM2, CALM3, CALML3, CALML4; budding yeast CMD1
* classical protein kinase C alpha type (PRKCA, K02677) [EC 2.7.11.13]: human PRKCA, PRKCB, PRKCG; budding yeast PKC1
* calcium/calmodulin-dependent protein kinase (CaM kinase) II (CAMK2, K04515) [EC 2.7.11.17]: human CAMK2A, CAMK2B, CAMK2D, CAMK2G
* guanine nucleotide-binding protein G(I)/G(S)/G(O) subunit gamma-13 (GNG13, K04547): human GNG13
* guanine nucleotide-binding protein G(q) subunit alpha (GNAQ, K04634): human GNAQ
* inositol 1,4,5-triphosphate receptor type 1 (ITPR1, K04958): human ITPR1
* transient receptor potential cation channel subfamily C member 4 (TRPC4, K04967): human TRPC4
* actin beta/gamma 1 (ACTB_G1, K05692): human ACTB, ACTG1
* phosphatidylinositol phospholipase C, beta (PLCB, K05858) [EC 3.1.4.11]: human PLCB1, PLCB2, PLCB3, PLCB4
* guanine nucleotide-binding protein subunit beta, other (GNB, K07972)
* myosin III (MYO3, DFNB30, K08834) [EC 2.7.11.1]: human MYO3B, MYO3A
* opsin Rh1 (NINAE, Rh1, K13802)
* transient-receptor-potential-like protein (TRPL, K13803)
* inactivation no afterpotential D protein (INAD, K13804)
* arrestin-2 (ARR2, K13805)
* sn1-specific diacylglycerol lipase (DAGL, K13806) [EC 3.1.1.116]: human DAGLB, DAGLA
* serine/threonine-protein phosphatase with EF-hands (PPEF, PPP7C, K13807) [EC 3.1.3.16]: human PPEF2, PPEF1

## Compounds
* Calcium cation (C00076)
* Diacylglycerol (C00165)
* Arachidonate (C00219)
* D-myo-Inositol 1,4,5-trisphosphate (C01245)
* Sodium cation (C01330)
* Octadecanoic acid (C01530)
* 2-Acylglycerol (C02112)
* (3R)-11-cis-3-Hydroxyretinal (C18195)
* (3R)-all-trans-3-Hydroxyretinal (C18196)
* (3S)-11-cis-3-Hydroxyretinal (C20428)
* (3S)-all-trans-3-Hydroxyretinal (C20429)

The pathway described above: Phototransduction - fly
KEGG reference pathway map04745
Class: Organismal Systems > Sensory system

Phototransduction is the process that converts the signal of light (photons) into a change of membrane potential in photoreceptor cells. Drosophila visual signaling is initiated with the activation of rhodopsin by light. Rhodopsin is composed of a protein, opsin, covalently linked to a chromophore, 3-hydroxy-11-cis-retinal. Upon absorption of a light photon the chromophore is isomerized from the 11-cis to the all-trans configuration which induces a structural change that activates the opsin. This photoconversion activates heterotrimeric Gq protein via GTP-GDP exchange, releasing the G(alpha)q subunit. G(alpha)q activates PLC, generating InsP3 and DAG from PIP2. DAG may further release polyunsaturated fatty acids (PUFAs) via action of DAG lipase. This reaction leads to the opening of cation-selective channels (trp and trpl genes) and causes the depolarization of the photoreceptor cells. The transduction proteins rhodopsin, G(alpha)q, PLC, PKC, TRP, and TRPL are coordinated by a polymer of INAD scaffold proteins.

## Related pathways
* Calcium signaling pathway (map04020)

## References
* Katz B and Minke B. Drosophila photoreceptors and signaling mechanisms. Front Cell Neurosci 3:2 (2009) doi:10.3389/neuro.03.002.2009
* Borst A. Drosophila's view on insect vision. Curr Biol 19:R36-47 (2009) doi:10.1016/j.cub.2008.11.001
* Yau KW and Hardie RC. Phototransduction motifs and variations. Cell 139:246-64 (2009) doi:10.1016/j.cell.2009.09.029
* Frings S. Primary processes in sensory cells: current advances. J Comp Physiol A Neuroethol Sens Neural Behav Physiol 195:1-19 (2009) doi:10.1007/s00359-008-0389-0
* Wang T and Montell C. Phototransduction and retinal degeneration in Drosophila. Pflugers Arch 454:821-47 (2007) doi:10.1007/s00424-007-0251-1
* Hardie RC. TRP channels in Drosophila photoreceptors: the lipid connection. Cell Calcium 33:385-93 (2003) doi:10.1016/S0143-4160(03)00051-4
* Minke B and Parnas M. Insights on TRP channels from in vivo studies in Drosophila. Annu Rev Physiol 68:649-84 (2006) doi:10.1146/annurev.physiol.68.040204.100939
* Montell C. Visual transduction in Drosophila. Annu Rev Cell Dev Biol 15:231-68 (1999) doi:10.1146/annurev.cellbio.15.1.231
* Fain GL et al. Phototransduction and the evolution of photoreceptors. Curr Biol 20:R114-24 (2010) doi:10.1016/j.cub.2009.12.006
* Kim C. Transient receptor potential ion channels and animal sensation: lessons from Drosophila functional research. J Biochem Mol Biol 37:114-21 (2004) doi:10.5483/bmbrep.2004.37.1.114
* Montell C. In search of the holy grail for Drosophila TRP. Neuron 58:825-7 (2008) doi:10.1016/j.neuron.2008.06.006
* Osorio D and Nilsson DE. Visual pigments: trading noise for fast recovery. Curr Biol 14:R1051-3 (2004) doi:10.1016/j.cub.2004.11.044
* Wang X et al. Requirement for an enzymatic visual cycle in Drosophila. Curr Biol 20:93-102 (2010) doi:10.1016/j.cub.2009.12.022
* Liu CH et al. Ca2+-dependent metarhodopsin inactivation mediated by calmodulin and NINAC myosin III. Neuron 59:778-89 (2008) doi:10.1016/j.neuron.2008.07.007
* Leung HT et al. DAG lipase activity is necessary for TRP channel regulation in Drosophila photoreceptors. Neuron 58:884-96 (2008) doi:10.1016/j.neuron.2008.05.001
* Popescu DC et al. Scaffolding protein INAD regulates deactivation of vision by promoting phosphorylation of transient receptor potential by eye protein kinase C in Drosophila. J Neurosci 26:8570-7 (2006) doi:10.1523/JNEUROSCI.1478-06.2006
* PubMed ids linked to this entry: 10611962, 12765684, 14761309, 15620638, 16460287, 16914683, 17487503, 18579072, 18579079, 18786361, 19011871, 19138592, 19623243, 19837030, 20045325, 20144772
